Stress prompts brown fat into combustion
Stress prompts brown fat into combustion. Sheng Bi. Cell Metab. 2014 Aug 5;20(2):205-207. PMC4181552, F1

The hypothalamic preoptic area (POA) contains temperature-sensitive neurons that are primarily GABAergic and elicit inhibitory effects on neurons in the dorsomedial hypothalamus (DMH). DMH neurons innervate sympathetic premotor neurons glutamatergically in the RMR that modulate sympathetic nervous system (SNS) stimulation of BAT thermogenesis. Cold exposure or pyrogenic infection causes decreased GABAergic signaling from the POA to the DMH. The resulting disinhibition (excitation) of neurons in the DMH promotes RMR neuronal activity, which increases sympathetic nervous activity to BAT, leading to increased BAT thermogenesis and body temperature. Psychological stress causes neuronal activation in the DMH via a yet to be identified neural signaling pathway(s), and such activation promotes BAT thermogenesis though increasing the RMR-SNS-BAT activity.
